ANAPC11: pathway-derived functional interactions
Reactome functional interaction network. Organism: Homo sapiens.

- ANAPC11 acts on [catalysis, inhibition, same complex, shared input] CDK2.
- ANAPC11 acts on [catalysis, same complex, shared input] RPS27A, UBA52, UBB, UBC.
- ANAPC11 acts on [catalysis] CDC6, CDT1, GMNN.
- ANAPC11 acts on and is acted on by [catalysis, same complex, shared input] ANAPC1, ANAPC10, ANAPC15, ANAPC16, ANAPC2, ANAPC4, ANAPC5, ANAPC7, BUB1B, BUB3, CDC16, CDC20, CDC23, CDC26, CDC27, CDK1, MAD2L1, UBE2C, UBE2D1, UBE2E1, UBE2S.
- ANAPC11 acts on and is inhibited (-) by [activation, inhibition, same complex, shared input] EHMT1, EHMT2.
- ANAPC11 acts on and is inhibited (-) by [activation, inhibition] VENTX.
- ANAPC11 is acted on by [catalysis, same complex, shared input] CCNB1, PLK1.
- ANAPC11 is acted on by [catalysis] ADRM1, PSMA1, PSMA2, PSMA3, PSMA4, PSMA5, PSMA6, PSMA7, PSMB1, PSMB2, PSMB3, PSMB4, PSMB5, PSMB6, PSMB7, PSMC1, PSMC2, PSMC3, PSMC4, PSMC5, PSMC6, PSMD1, PSMD11, PSMD12, PSMD13, PSMD14, PSMD2, PSMD3, PSMD6, PSMD7, PSMD8, SEM1.
- ANAPC11 is functionally linked, without direction, to [same complex, shared input] AURKA, AURKB, FZR1, NEK2, PTTG1, RB1, SKP2.
- ANAPC11 is functionally linked, without direction, to [same complex] ANAPC13.
- ANAPC11 is functionally linked, without direction, to [same reaction] CEBPB, NFKB1, RELA.
- ANAPC11 is inhibited by (-) [inhibition] CDKN1A, CDKN1B.